Fructose-bisphosphate aldolase (gene FBPA, UniProt P14223, HMDBP13120); also called 41 kDa antigen

Organism: Plasmodium falciparum
EC: 4.1.2.13
Domains: Glycolytic (PF00274)

Pathways
glycolysis

Gene Ontology
Biological process: glycolysis
Molecular function: fructose-bisphosphate aldolase activity

References
PMID 2693962, PMID 2190085, PMID 9521758